Pathways of brassinosteroide synthesis and signaling.Notes: (A) Brassinosteroide synthesis uses the precursor compound campesterol, which is derived from the MAD pathway
Survey of Genes Involved in Biosynthesis, Transport, and Signaling of Phytohormones with Focus on Solanum lycopersicum. Stefan Simm, et al. Bioinform Biol Insights. 2016;10:185-207. PMC5038615, F9

Pathways of brassinosteroide synthesis and signaling.Notes: (A) Brassinosteroide synthesis uses the precursor compound campesterol, which is derived from the MAD pathway. Two major routes are shown leading to the formation of the bioactive brassinosteroids castasterone and brassinolide. For further details, see text. The arrows are colored according to the species in which the enzymes were found (). Expression of the identified genes in tomato is shown as explained in . (B) The components involved in brassinosteroid signaling are presented as interaction scheme. Enzyme activities not expressed by any orthologue gene in Arabidopsis or tomato are indicated in gray. D2 and D11 were only detected in O. sativa and DDWF1 was identified in Pisum sativum.Abbreviations: Proteins: SQP, squalene monooxygenase; SQE, squalene epoxidase; CAS, cycloartenol synthase; SMT, sterol methyltransferase; CYP, cytochrome P450; HYD, Hydra; DWF, dwarf; CPD, constitutive photomorphogenic dwarf; DET2, de-etiolated; ROT, rotundifolia; Br6ox, brassinosteroid-6-oxidase; BRI1, brassinosteroid-insensitive; BAK1, BRI1-associated receptor kinase; BKI, BRI1 kinase inhibitor; BSK, brassinosteroid-signaling kinase; CDG, constitutive differential growth; CDL, CDG1-LIKE; BSU, BRI1 suppressor; BIN, brassinosteroid-insensitive; BZR, brassinazole-resistant; BES, BRI1-EMS-suppressor 1; SBI, suppressor of BRI; PP2A, serine/threonine protein phosphatase 2A.

Possible Homo sapiens genes, matched automatically to the figure's text: EVC, YWHAQ, CPD, BAK1, PMM2, AMPD1, CYP51A1, BIN2, MSX1
